Histidine decarboxylase
Class: enzyme
Family: Decarboxylases
Genes: human HDC; mouse Hdc; rat Hdc

Ligands:
AMA (inhibitor, inhibition, selective; human)
FMH (inhibitor, inhibition, selective; human; PMID 7452304)